Automatic matches of the figure's words to Homo sapiens gene names (unchecked): EIF2A, ATF4, ATF6, GLS, SP2, SP1, BDNF, XBP1, TRAF2
Automatic matches of the figure's words to Mus musculus gene names (unchecked): Eif2a, Atf4, Atf6, Gls, Sp2, Sp1, Bdnf, Xbp1, Traf2

Caption: The mechanism of endoplasmic reticulum stress and its potential role in Alzheimer’s disease. Under normal physiological conditions, the ER sensors including PERK, ATF6 and IRE1 are inactivated through the interaction with 78 kDa glucose-regulated protein (GRP78); however, the misfolded proteins preferentially bind to GRP78, causing the dissociation of GRP78 from PERK, IRE1 and ATF6, eventually resulting in the phosphorylation of PERK and IRE-1, and the translocation of ATF6 to the Golgi. The activation of these signaling pathways regulates the expression of chaperones and decreases the accumulation of abnormal proteins, which can restore endoplasmic reticulum homeostasis. In neurons, under chronic ERS, the sustained activation of PERK leads to eIF2α phosphorylation, which not only influences the neuronal plasticity through protein synthesis inhibition, but also upregulates the expression of BACE1 and ATF4. Meanwhile, the BACE1 can be involved in the production of Aβ, and the ATF4 can further trigger cell death by upregulating the CHOP. Moreover, the adaptive activation of IRE1α leads to XBP1 splicing, which directly or indirectly participates in AD pathogenesis. On one hand, XBP1 can increase the degradation rate of key AD proteins—APP, BACE1 and p-Tau through inducing the E3 ubiquitin–ligase HRD1. On the other hand, the specific XBP1s’ splicing by IRE1 can also increase the generation of neurotrophic factor BDNF; however, the continuous activation of IRE1α leads to the preferential phosphorylation of TRAF2 and the inhibition of XBP1s splicing, which can further activate the downstream JNK signaling pathway and cause neuronal apoptosis. In addition, ATF6 is localized at the ER in physiological conditions and encodes a bZIP transcriptional factor in its cytosolic domain. While undergoing sustained ERS, ATF6 can translocate to the Golgi apparatus where it is processed by site 1 and 2 proteases releasing its cytosolic domain (ATF6f), and further controlling the upregulation of UPR target genes. The arrow indicates the activation of process, while the T arrow indicates the inhibition of process.
Paper: Roles and Mechanisms of the Protein Quality Control System in Alzheimer’s Disease. Yaping Liu, et al. Int J Mol Sci. 2022 Jan;23(1):345. PMC8745298, F2
Pathway figure: Roles and Mechanisms of the Protein Quality Control System in Alzheimer’s Disease
